Compound: 3-Pyridinaldehyde
KEGG compound C07327
Also called: Pyridine-3-aldehyde; 3-Pyridinecarboxaldehyde; Nicotinaldehyde

[Properties]
* Formula: C6H5NO
* Exact mass: 107.0371
* Mol weight: 107.11

[Cross-references]
* CAS: 500-22-1
* PubChem: 9535
* ChEBI: 28345
* NIKKAJI: J28.015A
